L-arginine biosynthesis in Acidithiobacillus ferrooxidans (strain ATCC 23270 / DSM 14882 / CIP 104768 / NCIMB 8455) (Ferrobacillus ferrooxidans (strain ATCC 23270))

Class: Amino-acid biosynthesis

Sub-pathway: N(2)-acetyl-L-ornithine from L-glutamate
Step 3 of 4: N-acetyl-gamma-glutamyl-phosphate reductase, gene argC (AFE_3073), UniProt B7JAI2, EC 1.2.1.38
  N-acetyl-L-glutamate 5-semialdehyde + phosphate + NADP(+) = N-acetyl-L-glutamyl 5-phosphate + NADPH + H(+) [RHEA:21588]
  Location: Cytoplasm
  Function: Catalyzes the NADPH-dependent reduction of N-acetyl-5-glutamyl phosphate to yield N-acetyl-L-glutamate 5-semialdehyde.
  Evidence for the pathway: by sequence model
